A human gene variant entry

## Variations
mutations; OmimVar: 600521

## Networks
Complement cascade (nt06513)

## Diseases
3MC syndrome (H01887)

The variant described above: MASP1 mutation
KEGG variant 5648v1, Homo sapiens
Type: Loss of function
Gene: MASP1  mannan-binding lectin serine protease 1 isoform 1 precursor

## References
Rooryck C et al. Mutations in lectin complement pathway genes COLEC11 and MASP1 cause 3MC syndrome. Nat Genet 43:197-203 (2011) doi:10.1038/ng.757
